lncRNA PVT1: a novel oncogene in multiple cancers
lncRNA PVT1: a novel oncogene in multiple cancers. Ruiming Li, et al. Cell Mol Biol Lett. 2022;27:84. PMC9533616, F3

The role of PVT1 in the digestive system []. A PVT1 promotes the expression of MKL1 by targeting miR-3619-5p. B PVT1 promotes the expression of YAP1 by targeting miR-186-5p. C PVT1 promotes the expression of HIG2 by targeting miR-150. D PVT1 promotes the expression of INCENP by targeting miR-424-5p. E PVT1 promotes the expression of ATG3 by targeting miR-365. F PVT1 can decrease the phosphorylation of STAT1 and finally leads to the tolerance of IFN-α therapy. G PVT1 promotes the expression of SEMA4D by targeting miR-186. H PVT1 downregulates its expression by recruiting EZH2 to the ANGPTL4 promoter region. I PVT1 downregulates miR-18b-5p expression by binding to EZH2 and promotes HIF1A expression. J PVT1 promotes the expression of HK2 by targeting miR-143. K PVT1 directly binds to miR-30d-5p. (L) PVT1 promotes the expression of SERBP1 by targeting miR-448. M PVT1 promotes the expression of HIF-1A by targeting miR-519d-3p. N PVT1 promotes the expression of ULK1 by targeting miR-20a-5p. O PVT1 enhances gemcitabine resistance of PDAC by increasing c-Myc expression. P PVT1 enhances gemcitabine resistance of PC by inhibiting miR-1207 expression. Q PVT1 promotes the SHH/GLI/MGMT signal pathway by targeting miR-409. R PVT1 upregulates Pygo2 by targeting miR-619-5p and ultimately activates Wnt/β-catenin signaling pathway, resulting in PC resistance to gemcitabine chemotherapy. S PVT1 promotes the HIF-1α/VMP1 signaling pathway by targeting miR-143, resulting in PC resistance to gemcitabine chemotherapy

Text mining of the figure suggests these Homo sapiens genes: YAP1, HIF1A, PVT1, ANGPTL4, HK2, SEMA4D, SERBP1, VMP1, MIR448, INCENP, ULK1, ATG3, MIR1207, PYGO2, SHH, MGMT
Text mining of the figure suggests these Mus musculus genes: Yap1, Hif1a, Pvt1, Angptl4, Hk2, Sema4d, Serbp1, Vmp1, Ifna, Incenp, Ulk1, Myc, Atg3, Pygo2, Shh, Mgmt
